Possible Homo sapiens genes, matched automatically to the figure's text: TGFB1, SMAD2, SMAD3, SMAD7, SMAD4

Caption: Proposed model for attenuation of canonical TGF-β SMAD and activation of non-canonical TGF-β-NF-κB signaling pathways in HNSCC. TGF-β activates NF-κB signaling through a sequential regulation of TAK1 and IKK kinases leading to phosphorylation of IκBα, nuclear translocation and phosphorylation of NF-κB subunit p65 and activation of NF-κB downstream targets. Both TGF-β and NF-κB signaling induce expression of SMAD7, which in turn preferentially suppresses TGF-β induced canonical and NF-κB signaling, relative to TNF-α-induced NF-κB signaling.
Paper: TGF-β and NF-κB signal pathway cross-talk is mediated through TAK1 and SMAD7 in a subset of head and neck cancers. Christian Freudlsperger, et al. Oncogene. 2013 Mar 21;32(12):1549-1559. PMC3434281, Figure 6
Pathway figure: Proposed model for attenuation of canonical TGFB SMAD and activation of non-canonical TGF-Beta-NFKB signaling pathways in HNSCC
